Reaction: Bmp1-pyrrole-2-carboxylate (MNXM1101105) + 3 FADH2 (MNXM1105762) + 9 H(+) (MNXM1) + 3 O2 (MNXM735438) + 3 bromide (MNXM740736) = Bmp1-tribromopyrrole-2-carboxylate (MNXM1101142) + 3 FAD (MNXM1364149) + 6 H2O (WATER)
Mass and charge balanced.
Compounds:
- Bmp1-pyrrole-2-carboxylate (MNXM1101105; seedM:cpd36872), C19H29N4O9PS*2, charge 0, SMILES [*][NH2+][C@@H](COP(=O)([O-])OCC(C)(C)[C@@H](O)C(=O)NCCC(=O)NCCSC(=O)C1=CC=CN1)C([*])=O
- FADH2 (MNXM1105762; chebi:58307), C27H33N9O15P2, charge -2, SMILES CC1=CC2=C(C=C1C)N(C[C@H](O)[C@H](O)[C@H](O)COP(=O)([O-])OP(=O)([O-])OC[C@H]1O[C@@H](N3C=NC4=C3N=CN=C4N)[C@H](O)[C@@H]1O)C1=C(N2)C(=O)NC(=O)N1
- H(+) (MNXM1; mnx:PROTON), H, charge 1, SMILES [H+]
- O2 (MNXM735438; chebi:15379), O2, charge 0, SMILES O=O
- bromide (MNXM740736; chebi:15858), Br, charge -1, SMILES [Br-]
- Bmp1-tribromopyrrole-2-carboxylate (MNXM1101142; seedM:cpd37051), C19H26Br3N4O9PS*2, charge 0, SMILES [*][NH2+][C@@H](COP(=O)([O-])OCC(C)(C)[C@@H](O)C(=O)NCCC(=O)NCCSC(=O)C1=C(Br)C(Br)=C(Br)N1)C([*])=O
- FAD (MNXM1364149; chebi:57692), C27H33N9O15P2, charge 0, SMILES CC1=CC2=C(C=C1C)N(C[C@H](O)[C@H](O)[C@H](O)COP(=O)(O)OP(=O)(O)OC[C@H]1O[C@@H](N3C=NC4=C3N=CN=C4N)[C@H](O)[C@@H]1O)C1=NC(=O)NC(=O)C1=N2
- H2O (WATER; mnx:WATER), H2O, charge 0, SMILES [H]O[H]

The same reaction in each source database:
- ModelSEED: 3 O2 + 3 H+ + 3 HBr + 3 FADH2 + Bmp1-pyrrole-2-carboxylate = 6 H2O + 3 FAD + Bmp1-tribromopyrrole-2-carboxylate

Names: 1H-pyrrole-2-carbonyl-[peptidyl-carrier protein] brominase
EC numbers: 1.14.19.57 (1H-pyrrole-2-carbonyl-[peptidyl-carrier protein] brominase)
Source identifiers: ModelSEED rxn47162
MetaNetX MNXR187302
